Ask1-Traf6 complex, LPS induced
Organism: Mus musculus
Source: CORUM 5.0

Subunits:
1. Map3k5
2. Traf6